A compound

[Properties]
Formula: C18H16O5
Exact mass: 312.0998
Mol weight: 312.32

Name of this compound: Ophiopogonone B
KEGG compound C17472

[Cross-references]
PubChem: 96023820
